B cell receptor signaling pathway in mantle cell lymphoma
The B cell receptor signaling pathway in mantle cell lymphoma. Maria I. Merolle, et al. Oncotarget. 2018 May 18;9(38):25332-25341. PMC5982769, Figure 1

. B-cell receptor signaling pathway.

Possible Homo sapiens genes, matched automatically to the figure's text: BCR, CD19, CD22, GRB2, LYN, SYK, DOK3, PTEN, RHOA, BTK, CBL, STIM1, CDC42, GRP, BCL10, CRAT, DOK1, MTOR, CD40, EGR1, ELK1, ATF2, JUN, BLNK, ORAI1, SHE
